Nicotinic acetylcholine receptor activation contributes to mitochondrial dysfunction and leads to colony loss/failure
Adverse outcome pathway 178, AOP-Wiki. Short name: nAChR to colony loss/failure

Events in order:
1. Molecular initiating event: Activation, Nicotinic acetylcholine receptor [molecular level]
2. Key event: Increase, Mitochondrial dysfunction [cellular level]
3. Key event: Weakened, Colony [population level]
4. Adverse outcome: Death/Failure, Colony [population level]

Causal links:
- Increase, Mitochondrial dysfunction leads to Weakened, Colony (adjacent)
- Weakened, Colony leads to Death/Failure, Colony (adjacent)

Evidence for chemical initiation (Activation, Nicotinic acetylcholine receptor):
Text from LaLone et al. (2017) Weight of evidence evaluation of a network of adverse outcome pathways linking activaiton of the nicotinic acetylcholine receptor in honey bees to colony death. Science of the Total Environment 584-585, 751-775:
"The nicotinoids and neonicotinoids are both agonists of the nAChR
(Tomizawa and Casida, 2003); however, neonicotinoids are the primary
chemicals considered in the AOPs relevant to bees.
The potency of a nAChR agonist is dependent on the receptor subunit
composition, structurally important amino acid residues at the
binding site, and the ionization status of the chemical at physiological
pH (Tomizawa and Casida, 2003; Dani and Bertrand, 2007). For example,
nicotine is a classical vertebrate nAChR agonist; however, it has relatively
low affinity (and insecticidal activity) for the invertebrate
nAChR. Due to ionization, nicotine is poor at passing though the ion-impermeable
barrier surrounding the insect central nervous system(CNS;
Tomizawa and Casida, 2003). Conversely, non-ionizable neonicotinoids
readily translocate into the insect CNS and have high affinity for the
nAChR (e.g., Drosophila nAChR IC50 4.6 nM imidacloprid), with limited
or no binding activity to vertebrate nAChR (Tomizawa and Casida,
2003). Various studies have demonstrated that similarities and differences
in key amino acid residues in the ligand binding domain across
species can lead to structural and binding site differences that dictate
chemical interaction with the receptor (Dani and Bertrand, 2007;
Matsuda et al., 2009; Tomizawa and Casida, 2009; Jones and Sattelle,
2010; LaLone et al., 2016). Due to the intended insecticidal action of
neonicotinoids, a growing number of studies have been conducted to
evaluate potential adverse effects in non-target species such as honey
bees exposed to neonicotinoids, particularly imidacloprid, clothianidin,
and thiamethoxam. Some of the results of these studies are included
in subsequent AOP descriptions."